MNXR173020: FAD synthase

Reaction: CTP (MNXM1103718) + FMN (MNXM1364147) + H(+) (MNXM1) = diphosphate (MNXM11) + Flavin cytidine dinucleotide (MNXM819808)
Mass and charge balanced.
EC numbers: 2.7.7.2 (FAD synthase)

The same reaction in each source database:
- SABIO-RK 15250: CTP + Riboflavin-5-phosphate = Diphosphate + Flavin cytidine dinucleotide
